RHEA:37487: 1-eicosanoyl-sn-glycero-3-phosphocholine + (5Z,8Z,11Z,14Z)-eicosatetraenoyl-CoA = 1-eicosanoyl-2-(5Z,8Z,11Z,14Z)-eicosatetraenoyl-sn-glycero-3-phosphocholine + CoA

Left side:
- 1-eicosanoyl-sn-glycero-3-phosphocholine [1-icosanoyl-sn-glycero-3-phosphocholine]: CHEBI:74968; formula C28H58NO7P, charge 0; SMILES CCCCCCCCCCCCCCCCCCCC(=O)OC[C@@H](O)COP(=O)([O-])OCC[N+](C)(C)C
- (5Z,8Z,11Z,14Z)-eicosatetraenoyl-CoA [arachidonoyl-CoA(4−)]: CHEBI:57368; formula C41H62N7O17P3S, charge -4; SMILES CCCCC/C=C\C/C=C\C/C=C\C/C=C\CCCC(=O)SCCNC(=O)CCNC(=O)[C@H](O)C(C)(C)COP(=O)([O-])OP(=O)([O-])OC[C@H]1O[C@@H](n2cnc3c(N)ncnc32)[C@H](O)[C@@H]1OP(=O)([O-])[O-]
Right side:
- 1-eicosanoyl-2-(5Z,8Z,11Z,14Z)-eicosatetraenoyl-sn-glycero-3-phosphocholine [1-icosanoyl-2-arachidonoyl-sn-glycero-3-phosphocholine]: CHEBI:74970; formula C48H88NO8P, charge 0; SMILES CCCCC/C=C\C/C=C\C/C=C\C/C=C\CCCC(=O)O[C@H](COC(=O)CCCCCCCCCCCCCCCCCCC)COP(=O)([O-])OCC[N+](C)(C)C
- CoA [coenzyme A(4−)]: CHEBI:57287; formula C21H32N7O16P3S, charge -4; SMILES CC(C)(COP(=O)([O-])OP(=O)([O-])OC[C@H]1O[C@@H](n2cnc3c(N)ncnc32)[C@H](O)[C@@H]1OP(=O)([O-])[O-])[C@@H](O)C(=O)NCCC(=O)NCCS
Reaction SMILES (left to right): CCCCCCCCCCCCCCCCCCCC(=O)OC[C@@H](O)COP(=O)([O-])OCC[N+](C)(C)C.CCCCC/C=C\C/C=C\C/C=C\C/C=C\CCCC(=O)SCCNC(=O)CCNC(=O)[C@H](O)C(C)(C)COP(=O)([O-])OP(=O)([O-])OC[C@H]1O[C@@H](N2C=NC3=C2N=CN=C3N)[C@H](O)[C@@H]1OP(=O)([O-])[O-]>>[H][C@@](COC(=O)CCCCCCCCCCCCCCCCCCC)(COP(=O)([O-])OCC[N+](C)(C)C)OC(=O)CCC/C=C\C/C=C\C/C=C\C/C=C\CCCCC.CC(C)(COP(=O)([O-])OP(=O)([O-])OC[C@H]1O[C@@H](N2C=NC3=C2N=CN=C3N)[C@H](O)[C@@H]1OP(=O)([O-])[O-])[C@@H](O)C(=O)NCCC(=O)NCCS
Status: approved, chemically balanced.
Gene Ontology function: GO:0047184 1-acylglycerophosphocholine O-acyltransferase activity
Specific form of: a 1-acyl-sn-glycero-3-phosphocholine + (5Z,8Z,11Z,14Z)-eicosatetraenoyl-CoA = 1-acyl-2-(5Z,8Z,11Z,14Z-eicosatetraenoyl)-sn-glycero-3-phosphocholine + CoA (RHEA:37559)

Enzymes curated in Swiss-Prot (4 proteins, 4 organisms):
- Mus musculus (Mouse): Lpcat3, Lysophospholipid acyltransferase 5 (Q91V01; physiological direction left-to-right; experimental; PMID:18287005)
- Bos taurus (Bovine): LPCAT3, Lysophospholipid acyltransferase 5 (Q3SZL3; physiological direction left-to-right; by similarity)
- Homo sapiens (Human): LPCAT3, Lysophospholipid acyltransferase 5 (Q6P1A2; physiological direction left-to-right; by similarity)
- Rattus norvegicus (Rat): Lpcat3, Lysophospholipid acyltransferase 5 (Q5FVN0; physiological direction left-to-right; by similarity)

Literature: PMID:18287005
